Nutsch2005_phototaxis_noncyc_repellent_dark (BioModels MODEL0403954746) (part 6 of 6)

Publication: PMID 17708428

A quantitative model of the switch cycle of an archaeal flagellar motor and its sensory control, Nutsch et al, Biophys. J. 2005 ( 16192281 ) and del Rosario et al, IET Syst. Biol. 2007 ( 17708428 ). This is the non-cyclic model for spontaneous simulations used in creating Figure 5C of del Rosario 2007. The value plotted in the figure is ks*A_43(t)/max(ks*A_43(t)), where ks is a model parameter. In the figure, the asymmetric model with 10% and 50% increase in parameter R_cw are compared with data for spontaneous, repellent and attractant stimuli.
There are 5 SBML models provided:
spontaneous simulations (all light parameters Iuv, Ibl and Ior are zero)
repellent dark (sensor via SRII but with Ibl = 0)
repellent light (sensor via SRII)
attractant dark (sensor via SRI but with Iuv=Ior=0)
attractant light (sensor via SRI)
The 5 SBML files are "symmetric" models since the parameters in the clockwise and counter-clockwise directions are equal. For the asymmetric simulations in Figure 5c, parameter R_cw must be increased 10% and 50%.
We provide the following Matlab code to plot figure 5c using the
Systems Biology Toolbox:
---- begining of Matlab code
myodeoptions = odeset('AbsTol', 1e-10, 'RelTol', 1e-8);
dark1 = linspace(0, 2, 1000);
lighton = linspace(2, 2+0.02, 100);
dark2 = linspace(2+0.02, 60, 1000);
%for spontaneous, no need to separate since all dark
tspan = [dark1,lighton(2:end),dark2(2:end)];
sbmodspont = SBmodel('Nutsch2005_phototaxis_noncyc_spont.xml');
sbmodrepdark = SBmodel('Nutsch2005_phototaxis_noncyc_rep_dark.xml');
sbmodreplight = SBmodel('Nutsch2005_phototaxis_noncyc_rep_light.xml');
sbmodattdark = SBmodel('Nutsch2005_phototaxis_noncyc_att_dark.xml');
sbmodattlight = SBmodel('Nutsch2005_phototaxis_noncyc_att_light.xml');
R_cw_nominal = SBparameters(sbmodspont, 'R_cw');
R_cw_10inc = R_cw_nominal + 0.1*R_cw_nominal;
R_cw_50inc = R_cw_nominal + 0.5*R_cw_nominal;
sbmodspont10 = SBparameters(sbmodspont, 'R_cw', R_cw_10inc);
sbmodspont50 = SBparameters(sbmodspont, 'R_cw', R_cw_50inc);
clear sbmodspont
sbmodrepdark10 = SBparameters(sbmodrepdark, 'R_cw', R_cw_10inc);
sbmodreplight10 = SBparameters(sbmodreplight, 'R_cw', R_cw_10inc);
sbmodrepdark50 = SBparameters(sbmodrepdark, 'R_cw', R_cw_50inc);
sbmodreplight50 = SBparameters(sbmodreplight, 'R_cw', R_cw_50inc);
clear sbmodrepdark sbmodreplight
sbmodattdark10 = SBparameters(sbmodattdark, 'R_cw', R_cw_10inc);
sbmodattlight10 = SBparameters(sbmodattlight, 'R_cw', R_cw_10inc);
sbmodattdark50 = SBparameters(sbmodattdark, 'R_cw', R_cw_50inc);
sbmodattlight50 = SBparameters(sbmodattlight, 'R_cw', R_cw_50inc);
clear sbmodattdark sbmodattlight
%Asymmetric Spontaneous Simulations, 10% increase in parameter R_cw
sboutput_spont_Rcw10 = SBsimulate(sbmodspont10, 'ode15s', tspan, [], myodeoptions);
%Asymmetric Spontaneous Simulations, 50% increase in parameter R_cw
sboutput_spont_Rcw50 = SBsimulate(sbmodspont50, 'ode15s', tspan, [], myodeoptions);
%Asymmetric Repellent Simulations, 10% increase in parameter R_cw
sboutput_rep_dark1_Rcw10 = SBsimulate(sbmodrepdark10, 'ode15s', dark1, [], myodeoptions);
initcondafterdark1 = sboutput_rep_dark1_Rcw10.statevalues(end,:);
sboutput_rep_light_Rcw10 = SBsimulate(sbmodreplight10, 'ode15s', lighton, initcondafterdark1, myodeoptions);
initcondafterlight = sboutput_rep_light_Rcw10.statevalues(end,:);
sboutput_rep_dark2_Rcw10 = SBsimulate(sbmodrepdark10, 'ode15s', dark2, initcondafterlight, myodeoptions);
%Asymmetric Repellent Simulations, 50% increase in parmaeter R_cw
sboutput_rep_dark1_Rcw50 = SBsimulate(sbmodrepdark50, 'ode15s', dark1, [], myodeoptions);
initcondafterdark1 = sboutput_rep_dark1_Rcw50.statevalues(end,:);
sboutput_rep_light_Rcw50 = SBsimulate(sbmodreplight50, 'ode15s', lighton, initcondafterdark1, myodeoptions);
initcondafterlight = sboutput_rep_light_Rcw50.statevalues(end,:);
sboutput_rep_dark2_Rcw50 = SBsimulate(sbmodrepdark50, 'ode15s', dark2, initcondafterlight, myodeoptions);
%Asymmetric Attractant Simulations, 10% increase in parameter R_cw
sboutput_att_dark1_Rcw10 = SBsimulate(sbmodattdark10, 'ode15s', dark1, [], myodeoptions);
initcondafterdark1 = sboutput_att_dark1_Rcw10.statevalues(end,:);
sboutput_att_light_Rcw10 = SBsimulate(sbmodattlight10, 'ode15s', lighton, initcondafterdark1, myodeoptions);
initcondafterlight = sboutput_att_light_Rcw10.statevalues(end,:);
sboutput_att_dark2_Rcw10 = SBsimulate(sbmodattdark10, 'ode15s', dark2, initcondafterlight, myodeoptions);
%Asymmetric Attractant Simulations, 50% increase in parameter R_cw
sboutput_att_dark1_Rcw50 = SBsimulate(sbmodattdark50, 'ode15s', dark1, [], myodeoptions);
initcondafterdark1 = sboutput_att_dark1_Rcw50.statevalues(end,:);
sboutput_att_light_Rcw50 = SBsimulate(sbmodattlight50, 'ode15s', lighton, initcondafterdark1, myodeoptions);
initcondafterlight = sboutput_att_light_Rcw50.statevalues(end,:);
sboutput_att_dark2_Rcw50 = SBsimulate(sbmodattdark50, 'ode15s', dark2, initcondafterlight, myodeoptions);
A44cwindex = stateindexSB(sbmodspont10, 'A_cw43');
A44ccwindex = stateindexSB(sbmodspont10, 'A_ccw43');
ks_cw = SBparameters(sbmodspont10, 'ks_cw');
ks_cc = SBparameters(sbmodspont10, 'ks_cc');
yfig5cspontRcw10 = (sboutput_spont_Rcw10.statevalues(:, A44cwindex)*ks_cw + sboutput_spont_Rcw10.statevalues(:, A44ccwindex)*ks_cc) / ...
max(sboutput_spont_Rcw10.statevalues(:, A44cwindex)*ks_cw + sboutput_spont_Rcw10.statevalues(:, A44ccwindex)*ks_cc);
yfig5cspontRcw50 = (sboutput_spont_Rcw50.statevalues(:, A44cwindex)*ks_cw + sboutput_spont_Rcw50.statevalues(:, A44ccwindex)*ks_cc) / ...
max(sboutput_spont_Rcw50.statevalues(:, A44cwindex)*ks_cw + sboutput_spont_Rcw50.statevalues(:, A44ccwindex)*ks_cc);
A44cwindex = stateindexSB(sbmodrepdark10, 'A_cw43');
A44ccwindex = stateindexSB(sbmodrepdark10, 'A_ccw43');
ks_cw = SBparameters(sbmodrepdark10, 'ks_cw');
ks_cc = SBparameters(sbmodrepdark10, 'ks_cc');
tfig5crepRcw10 = [sboutput_rep_dark1_Rcw10.time(:)', sboutput_rep_light_Rcw10.time(:)', sboutput_rep_dark2_Rcw10.time(:)'];
A44cwrepRcw10 = [sboutput_rep_dark1_Rcw10.statevalues(:, A44cwindex);
sboutput_rep_light_Rcw10.statevalues(:, A44cwindex);
sboutput_rep_dark2_Rcw10.statevalues(:, A44cwindex)];
A44ccwrepRcw10 = [sboutput_rep_dark1_Rcw10.statevalues(:, A44ccwindex);
sboutput_rep_light_Rcw10.statevalues(:, A44ccwindex);
sboutput_rep_dark2_Rcw10.statevalues(:, A44ccwindex)];
yfig5crepRcw10 = (A44cwrepRcw10*ks_cw + A44ccwrepRcw10*ks_cc) / ...
max(A44cwrepRcw10*ks_cw + A44ccwrepRcw10*ks_cc);
tfig5crepRcw50 = [sboutput_rep_dark1_Rcw50.time(:)', sboutput_rep_light_Rcw50.time(:)', sboutput_rep_dark2_Rcw50.time(:)'];
A44cwrepRcw50 = [sboutput_rep_dark1_Rcw50.statevalues(:, A44cwindex);
sboutput_rep_light_Rcw50.statevalues(:, A44cwindex);
sboutput_rep_dark2_Rcw50.statevalues(:, A44cwindex)];
A44ccwrepRcw50 = [sboutput_rep_dark1_Rcw50.statevalues(:, A44ccwindex);
sboutput_rep_light_Rcw50.statevalues(:, A44ccwindex);
sboutput_rep_dark2_Rcw50.statevalues(:, A44ccwindex)];
yfig5crepRcw50 = (A44cwrepRcw50*ks_cw + A44ccwrepRcw50*ks_cc) / ...
max(A44cwrepRcw50*ks_cw + A44ccwrepRcw50*ks_cc);
A44cwindex = stateindexSB(sbmodattdark10, 'A_cw43');
A44ccwindex = stateindexSB(sbmodattdark10, 'A_ccw43');
ks_cw = SBparameters(sbmodattdark10, 'ks_cw');
ks_cc = SBparameters(sbmodattdark10, 'ks_cc');
tfig5cattRcw10 = [sboutput_att_dark1_Rcw10.time(:)', sboutput_att_light_Rcw10.time(:)', sboutput_att_dark2_Rcw10.time(:)'];
A44cwattRcw10 = [sboutput_att_dark1_Rcw10.statevalues(:, A44cwindex);
sboutput_att_light_Rcw10.statevalues(:, A44cwindex);
sboutput_att_dark2_Rcw10.statevalues(:, A44cwindex)];
A44ccwattRcw10 = [sboutput_att_dark1_Rcw10.statevalues(:, A44ccwindex);
sboutput_att_light_Rcw10.statevalues(:, A44ccwindex);
sboutput_att_dark2_Rcw10.statevalues(:, A44ccwindex)];
yfig5cattRcw10 = (A44cwattRcw10*ks_cw + A44ccwattRcw10*ks_cc) / ...
max(A44cwattRcw10*ks_cw + A44ccwattRcw10*ks_cc);
tfig5cattRcw50 = [sboutput_att_dark1_Rcw50.time(:)', sboutput_att_light_Rcw50.time(:)', sboutput_att_dark2_Rcw50.time(:)'];
A44cwattRcw50 = [sboutput_att_dark1_Rcw50.statevalues(:, A44cwindex);
sboutput_att_light_Rcw50.statevalues(:, A44cwindex);
sboutput_att_dark2_Rcw50.statevalues(:, A44cwindex)];
A44ccwattRcw50 = [sboutput_att_dark1_Rcw50.statevalues(:, A44ccwindex);
sboutput_att_light_Rcw50.statevalues(:, A44ccwindex);
sboutput_att_dark2_Rcw50.statevalues(:, A44ccwindex)];
yfig5cattRcw50 = (A44cwattRcw50*ks_cw + A44ccwattRcw50*ks_cc) / ...
max(A44cwattRcw50*ks_cw + A44ccwattRcw50*ks_cc);
figure
plot(tfig5crepRcw10, yfig5crepRcw10, 'y', 'linewidth', 2)
hold on
plot(tfig5crepRcw50, yfig5crepRcw50, 'k')
legend('R_{cw} increased 10%', 'R_{cw} increased 50%')
plot(sboutput_spont_Rcw10.time, yfig5cspontRcw10, 'y', 'linewidth', 2)
plot(sboutput_spont_Rcw50.time, yfig5cspontRcw50, 'k')
plot(tfig5cattRcw10, yfig5cattRcw10, 'y', 'linewidth', 2)
plot(tfig5cattRcw50, yfig5cattRcw50, 'k')
grid on
myaxis = axis; axis([0 60 0 1.2])
text(1, 1.1, 'repellent'); text(10, 1.1, 'spontaneous'); text(25, 1.1, 'attractant')
xlabel('time, s'); y

716. Start_ccwtoR_ccw1: Start_ccw => R_ccw1
   modifiers: Esum_ccw (lowers the rate), E_ccw1
   rate = Start_ccw * kstop_cc * E_ccw1 / Esum_ccw
   with kstop_cc = 2.48
717. Start_cwtoR_cw2: Start_cw => R_cw2
   modifiers: Esum_cw (lowers the rate), E_cw2
   rate = Start_cw * kstop_cw * E_cw2 / Esum_cw
   with kstop_cw = 2.48
718. Start_ccwtoR_ccw2: Start_ccw => R_ccw2
   modifiers: Esum_ccw (lowers the rate), E_ccw2
   rate = Start_ccw * kstop_cc * E_ccw2 / Esum_ccw
   with kstop_cc = 2.48
719. Start_cwtoR_cw3: Start_cw => R_cw3
   modifiers: Esum_cw (lowers the rate), E_cw3
   rate = Start_cw * kstop_cw * E_cw3 / Esum_cw
   with kstop_cw = 2.48
720. Start_ccwtoR_ccw3: Start_ccw => R_ccw3
   modifiers: Esum_ccw (lowers the rate), E_ccw3
   rate = Start_ccw * kstop_cc * E_ccw3 / Esum_ccw
   with kstop_cc = 2.48
721. Start_cwtoR_cw4: Start_cw => R_cw4
   modifiers: Esum_cw (lowers the rate), E_cw4
   rate = Start_cw * kstop_cw * E_cw4 / Esum_cw
   with kstop_cw = 2.48
722. Start_ccwtoR_ccw4: Start_ccw => R_ccw4
   modifiers: Esum_ccw (lowers the rate), E_ccw4
   rate = Start_ccw * kstop_cc * E_ccw4 / Esum_ccw
   with kstop_cc = 2.48
723. Start_cwtoR_cw5: Start_cw => R_cw5
   modifiers: Esum_cw (lowers the rate), E_cw5
   rate = Start_cw * kstop_cw * E_cw5 / Esum_cw
   with kstop_cw = 2.48
724. Start_ccwtoR_ccw5: Start_ccw => R_ccw5
   modifiers: Esum_ccw (lowers the rate), E_ccw5
   rate = Start_ccw * kstop_cc * E_ccw5 / Esum_ccw
   with kstop_cc = 2.48
725. Start_cwtoR_cw6: Start_cw => R_cw6
   modifiers: Esum_cw (lowers the rate), E_cw6
   rate = Start_cw * kstop_cw * E_cw6 / Esum_cw
   with kstop_cw = 2.48
726. Start_ccwtoR_ccw6: Start_ccw => R_ccw6
   modifiers: Esum_ccw (lowers the rate), E_ccw6
   rate = Start_ccw * kstop_cc * E_ccw6 / Esum_ccw
   with kstop_cc = 2.48
727. Start_cwtoR_cw7: Start_cw => R_cw7
   modifiers: Esum_cw (lowers the rate), E_cw7
   rate = Start_cw * kstop_cw * E_cw7 / Esum_cw
   with kstop_cw = 2.48
728. Start_ccwtoR_ccw7: Start_ccw => R_ccw7
   modifiers: Esum_ccw (lowers the rate), E_ccw7
   rate = Start_ccw * kstop_cc * E_ccw7 / Esum_ccw
   with kstop_cc = 2.48
729. Start_cwtoR_cw8: Start_cw => R_cw8
   modifiers: Esum_cw (lowers the rate), E_cw8
   rate = Start_cw * kstop_cw * E_cw8 / Esum_cw
   with kstop_cw = 2.48
730. Start_ccwtoR_ccw8: Start_ccw => R_ccw8
   modifiers: Esum_ccw (lowers the rate), E_ccw8
   rate = Start_ccw * kstop_cc * E_ccw8 / Esum_ccw
   with kstop_cc = 2.48
731. Start_cwtoR_cw9: Start_cw => R_cw9
   modifiers: Esum_cw (lowers the rate), E_cw9
   rate = Start_cw * kstop_cw * E_cw9 / Esum_cw
   with kstop_cw = 2.48
732. Start_ccwtoR_ccw9: Start_ccw => R_ccw9
   modifiers: Esum_ccw (lowers the rate), E_ccw9
   rate = Start_ccw * kstop_cc * E_ccw9 / Esum_ccw
   with kstop_cc = 2.48
733. Start_cwtoR_cw10: Start_cw => R_cw10
   modifiers: Esum_cw (lowers the rate), E_cw10
   rate = Start_cw * kstop_cw * E_cw10 / Esum_cw
   with kstop_cw = 2.48
734. Start_ccwtoR_ccw10: Start_ccw => R_ccw10
   modifiers: Esum_ccw (lowers the rate), E_ccw10
   rate = Start_ccw * kstop_cc * E_ccw10 / Esum_ccw
   with kstop_cc = 2.48
735. Start_cwtoR_cw11: Start_cw => R_cw11
   modifiers: Esum_cw (lowers the rate), E_cw11
   rate = Start_cw * kstop_cw * E_cw11 / Esum_cw
   with kstop_cw = 2.48
736. Start_ccwtoR_ccw11: Start_ccw => R_ccw11
   modifiers: Esum_ccw (lowers the rate), E_ccw11
   rate = Start_ccw * kstop_cc * E_ccw11 / Esum_ccw
   with kstop_cc = 2.48
737. Start_cwtoR_cw12: Start_cw => R_cw12
   modifiers: Esum_cw (lowers the rate), E_cw12
   rate = Start_cw * kstop_cw * E_cw12 / Esum_cw
   with kstop_cw = 2.48
738. Start_ccwtoR_ccw12: Start_ccw => R_ccw12
   modifiers: Esum_ccw (lowers the rate), E_ccw12
   rate = Start_ccw * kstop_cc * E_ccw12 / Esum_ccw
   with kstop_cc = 2.48
739. Start_cwtoR_cw13: Start_cw => R_cw13
   modifiers: Esum_cw (lowers the rate), E_cw13
   rate = Start_cw * kstop_cw * E_cw13 / Esum_cw
   with kstop_cw = 2.48
740. Start_ccwtoR_ccw13: Start_ccw => R_ccw13
   modifiers: Esum_ccw (lowers the rate), E_ccw13
   rate = Start_ccw * kstop_cc * E_ccw13 / Esum_ccw
   with kstop_cc = 2.48
741. Start_cwtoR_cw14: Start_cw => R_cw14
   modifiers: Esum_cw (lowers the rate), E_cw14
   rate = Start_cw * kstop_cw * E_cw14 / Esum_cw
   with kstop_cw = 2.48
742. Start_ccwtoR_ccw14: Start_ccw => R_ccw14
   modifiers: Esum_ccw (lowers the rate), E_ccw14
   rate = Start_ccw * kstop_cc * E_ccw14 / Esum_ccw
   with kstop_cc = 2.48
743. Start_cwtoR_cw15: Start_cw => R_cw15
   modifiers: Esum_cw (lowers the rate), E_cw15
   rate = Start_cw * kstop_cw * E_cw15 / Esum_cw
   with kstop_cw = 2.48
744. Start_ccwtoR_ccw15: Start_ccw => R_ccw15
   modifiers: Esum_ccw (lowers the rate), E_ccw15
   rate = Start_ccw * kstop_cc * E_ccw15 / Esum_ccw
   with kstop_cc = 2.48
745. Start_cwtoR_cw16: Start_cw => R_cw16
   modifiers: Esum_cw (lowers the rate), E_cw16
   rate = Start_cw * kstop_cw * E_cw16 / Esum_cw
   with kstop_cw = 2.48
746. Start_ccwtoR_ccw16: Start_ccw => R_ccw16
   modifiers: Esum_ccw (lowers the rate), E_ccw16
   rate = Start_ccw * kstop_cc * E_ccw16 / Esum_ccw
   with kstop_cc = 2.48
747. Start_cwtoR_cw17: Start_cw => R_cw17
   modifiers: Esum_cw (lowers the rate), E_cw17
   rate = Start_cw * kstop_cw * E_cw17 / Esum_cw
   with kstop_cw = 2.48
748. Start_ccwtoR_ccw17: Start_ccw => R_ccw17
   modifiers: Esum_ccw (lowers the rate), E_ccw17
   rate = Start_ccw * kstop_cc * E_ccw17 / Esum_ccw
   with kstop_cc = 2.48
749. Start_cwtoR_cw18: Start_cw => R_cw18
   modifiers: Esum_cw (lowers the rate), E_cw18
   rate = Start_cw * kstop_cw * E_cw18 / Esum_cw
   with kstop_cw = 2.48
750. Start_ccwtoR_ccw18: Start_ccw => R_ccw18
   modifiers: Esum_ccw (lowers the rate), E_ccw18
   rate = Start_ccw * kstop_cc * E_ccw18 / Esum_ccw
   with kstop_cc = 2.48
751. Start_cwtoR_cw19: Start_cw => R_cw19
   modifiers: Esum_cw (lowers the rate), E_cw19
   rate = Start_cw * kstop_cw * E_cw19 / Esum_cw
   with kstop_cw = 2.48
752. Start_ccwtoR_ccw19: Start_ccw => R_ccw19
   modifiers: Esum_ccw (lowers the rate), E_ccw19
   rate = Start_ccw * kstop_cc * E_ccw19 / Esum_ccw
   with kstop_cc = 2.48
753. Start_cwtoR_cw20: Start_cw => R_cw20
   modifiers: Esum_cw (lowers the rate), E_cw20
   rate = Start_cw * kstop_cw * E_cw20 / Esum_cw
   with kstop_cw = 2.48
754. Start_ccwtoR_ccw20: Start_ccw => R_ccw20
   modifiers: Esum_ccw (lowers the rate), E_ccw20
   rate = Start_ccw * kstop_cc * E_ccw20 / Esum_ccw
   with kstop_cc = 2.48
755. Start_cwtoR_cw21: Start_cw => R_cw21
   modifiers: Esum_cw (lowers the rate), E_cw21
   rate = Start_cw * kstop_cw * E_cw21 / Esum_cw
   with kstop_cw = 2.48
756. Start_ccwtoR_ccw21: Start_ccw => R_ccw21
   modifiers: Esum_ccw (lowers the rate), E_ccw21
   rate = Start_ccw * kstop_cc * E_ccw21 / Esum_ccw
   with kstop_cc = 2.48
757. Start_cwtoR_cw22: Start_cw => R_cw22
   modifiers: Esum_cw (lowers the rate), E_cw22
   rate = Start_cw * kstop_cw * E_cw22 / Esum_cw
   with kstop_cw = 2.48
758. Start_ccwtoR_ccw22: Start_ccw => R_ccw22
   modifiers: Esum_ccw (lowers the rate), E_ccw22
   rate = Start_ccw * kstop_cc * E_ccw22 / Esum_ccw
   with kstop_cc = 2.48
759. Start_cwtoR_cw23: Start_cw => R_cw23
   modifiers: Esum_cw (lowers the rate), E_cw23
   rate = Start_cw * kstop_cw * E_cw23 / Esum_cw
   with kstop_cw = 2.48
760. Start_ccwtoR_ccw23: Start_ccw => R_ccw23
   modifiers: Esum_ccw (lowers the rate), E_ccw23
   rate = Start_ccw * kstop_cc * E_ccw23 / Esum_ccw
   with kstop_cc = 2.48
761. Start_cwtoR_cw24: Start_cw => R_cw24
   modifiers: Esum_cw (lowers the rate), E_cw24
   rate = Start_cw * kstop_cw * E_cw24 / Esum_cw
   with kstop_cw = 2.48
762. Start_ccwtoR_ccw24: Start_ccw => R_ccw24
   modifiers: Esum_ccw (lowers the rate), E_ccw24
   rate = Start_ccw * kstop_cc * E_ccw24 / Esum_ccw
   with kstop_cc = 2.48
763. Start_cwtoR_cw25: Start_cw => R_cw25
   modifiers: Esum_cw (lowers the rate), E_cw25
   rate = Start_cw * kstop_cw * E_cw25 / Esum_cw
   with kstop_cw = 2.48
764. Start_ccwtoR_ccw25: Start_ccw => R_ccw25
   modifiers: Esum_ccw (lowers the rate), E_ccw25
   rate = Start_ccw * kstop_cc * E_ccw25 / Esum_ccw
   with kstop_cc = 2.48
765. Start_cwtoR_cw26: Start_cw => R_cw26
   modifiers: Esum_cw (lowers the rate), E_cw26
   rate = Start_cw * kstop_cw * E_cw26 / Esum_cw
   with kstop_cw = 2.48
766. Start_ccwtoR_ccw26: Start_ccw => R_ccw26
   modifiers: Esum_ccw (lowers the rate), E_ccw26
   rate = Start_ccw * kstop_cc * E_ccw26 / Esum_ccw
   with kstop_cc = 2.48
767. Start_cwtoR_cw27: Start_cw => R_cw27
   modifiers: Esum_cw (lowers the rate), E_cw27
   rate = Start_cw * kstop_cw * E_cw27 / Esum_cw
   with kstop_cw = 2.48
768. Start_ccwtoR_ccw27: Start_ccw => R_ccw27
   modifiers: Esum_ccw (lowers the rate), E_ccw27
   rate = Start_ccw * kstop_cc * E_ccw27 / Esum_ccw
   with kstop_cc = 2.48
769. Start_cwtoR_cw28: Start_cw => R_cw28
   modifiers: Esum_cw (lowers the rate), E_cw28
   rate = Start_cw * kstop_cw * E_cw28 / Esum_cw
   with kstop_cw = 2.48
770. Start_ccwtoR_ccw28: Start_ccw => R_ccw28
   modifiers: Esum_ccw (lowers the rate), E_ccw28
   rate = Start_ccw * kstop_cc * E_ccw28 / Esum_ccw
   with kstop_cc = 2.48
771. Start_cwtoR_cw29: Start_cw => R_cw29
   modifiers: Esum_cw (lowers the rate), E_cw29
   rate = Start_cw * kstop_cw * E_cw29 / Esum_cw
   with kstop_cw = 2.48
772. Start_ccwtoR_ccw29: Start_ccw => R_ccw29
   modifiers: Esum_ccw (lowers the rate), E_ccw29
   rate = Start_ccw * kstop_cc * E_ccw29 / Esum_ccw
   with kstop_cc = 2.48
773. Start_cwtoR_cw30: Start_cw => R_cw30
   modifiers: Esum_cw (lowers the rate), E_cw30
   rate = Start_cw * kstop_cw * E_cw30 / Esum_cw
   with kstop_cw = 2.48
774. Start_ccwtoR_ccw30: Start_ccw => R_ccw30
   modifiers: Esum_ccw (lowers the rate), E_ccw30
   rate = Start_ccw * kstop_cc * E_ccw30 / Esum_ccw
   with kstop_cc = 2.48
775. Start_cwtoR_cw31: Start_cw => R_cw31
   modifiers: Esum_cw (lowers the rate), E_cw31
   rate = Start_cw * kstop_cw * E_cw31 / Esum_cw
   with kstop_cw = 2.48
776. Start_ccwtoR_ccw31: Start_ccw => R_ccw31
   modifiers: Esum_ccw (lowers the rate), E_ccw31
   rate = Start_ccw * kstop_cc * E_ccw31 / Esum_ccw
   with kstop_cc = 2.48
777. Start_cwtoR_cw32: Start_cw => R_cw32
   modifiers: Esum_cw (lowers the rate), E_cw32
   rate = Start_cw * kstop_cw * E_cw32 / Esum_cw
   with kstop_cw = 2.48
778. Start_ccwtoR_ccw32: Start_ccw => R_ccw32
   modifiers: Esum_ccw (lowers the rate), E_ccw32
   rate = Start_ccw * kstop_cc * E_ccw32 / Esum_ccw
   with kstop_cc = 2.48
779. Start_cwtoR_cw33: Start_cw => R_cw33
   modifiers: Esum_cw (lowers the rate), E_cw33
   rate = Start_cw * kstop_cw * E_cw33 / Esum_cw
   with kstop_cw = 2.48
780. Start_ccwtoR_ccw33: Start_ccw => R_ccw33
   modifiers: Esum_ccw (lowers the rate), E_ccw33
   rate = Start_ccw * kstop_cc * E_ccw33 / Esum_ccw
   with kstop_cc = 2.48
781. Start_cwtoR_cw34: Start_cw => R_cw34
   modifiers: Esum_cw (lowers the rate), E_cw34
   rate = Start_cw * kstop_cw * E_cw34 / Esum_cw
   with kstop_cw = 2.48
782. Start_ccwtoR_ccw34: Start_ccw => R_ccw34
   modifiers: Esum_ccw (lowers the rate), E_ccw34
   rate = Start_ccw * kstop_cc * E_ccw34 / Esum_ccw
   with kstop_cc = 2.48
783. Start_cwtoR_cw35: Start_cw => R_cw35
   modifiers: Esum_cw (lowers the rate), E_cw35
   rate = Start_cw * kstop_cw * E_cw35 / Esum_cw
   with kstop_cw = 2.48
784. Start_ccwtoR_ccw35: Start_ccw => R_ccw35
   modifiers: Esum_ccw (lowers the rate), E_ccw35
   rate = Start_ccw * kstop_cc * E_ccw35 / Esum_ccw
   with kstop_cc = 2.48
785. Start_cwtoR_cw36: Start_cw => R_cw36
   modifiers: Esum_cw (lowers the rate), E_cw36
   rate = Start_cw * kstop_cw * E_cw36 / Esum_cw
   with kstop_cw = 2.48
786. Start_ccwtoR_ccw36: Start_ccw => R_ccw36
   modifiers: Esum_ccw (lowers the rate), E_ccw36
   rate = Start_ccw * kstop_cc * E_ccw36 / Esum_ccw
   with kstop_cc = 2.48
787. Start_cwtoR_cw37: Start_cw => R_cw37
   modifiers: Esum_cw (lowers the rate), E_cw37
   rate = Start_cw * kstop_cw * E_cw37 / Esum_cw
   with kstop_cw = 2.48
788. Start_ccwtoR_ccw37: Start_ccw => R_ccw37
   modifiers: Esum_ccw (lowers the rate), E_ccw37
   rate = Start_ccw * kstop_cc * E_ccw37 / Esum_ccw
   with kstop_cc = 2.48
789. Start_cwtoR_cw38: Start_cw => R_cw38
   modifiers: Esum_cw (lowers the rate), E_cw38
   rate = Start_cw * kstop_cw * E_cw38 / Esum_cw
   with kstop_cw = 2.48
790. Start_ccwtoR_ccw38: Start_ccw => R_ccw38
   modifiers: Esum_ccw (lowers the rate), E_ccw38
   rate = Start_ccw * kstop_cc * E_ccw38 / Esum_ccw
   with kstop_cc = 2.48
791. Start_cwtoR_cw39: Start_cw => R_cw39
   modifiers: Esum_cw (lowers the rate), E_cw39
   rate = Start_cw * kstop_cw * E_cw39 / Esum_cw
   with kstop_cw = 2.48
792. Start_ccwtoR_ccw39: Start_ccw => R_ccw39
   modifiers: Esum_ccw (lowers the rate), E_ccw39
   rate = Start_ccw * kstop_cc * E_ccw39 / Esum_ccw
   with kstop_cc = 2.48
793. Start_cwtoR_cw40: Start_cw => R_cw40
   modifiers: Esum_cw (lowers the rate), E_cw40
   rate = Start_cw * kstop_cw * E_cw40 / Esum_cw
   with kstop_cw = 2.48
794. Start_ccwtoR_ccw40: Start_ccw => R_ccw40
   modifiers: Esum_ccw (lowers the rate), E_ccw40
   rate = Start_ccw * kstop_cc * E_ccw40 / Esum_ccw
   with kstop_cc = 2.48
795. Start_cwtoR_cw41: Start_cw => R_cw41
   modifiers: Esum_cw (lowers the rate), E_cw41
   rate = Start_cw * kstop_cw * E_cw41 / Esum_cw
   with kstop_cw = 2.48
796. Start_ccwtoR_ccw41: Start_ccw => R_ccw41
   modifiers: Esum_ccw (lowers the rate), E_ccw41
   rate = Start_ccw * kstop_cc * E_ccw41 / Esum_ccw
   with kstop_cc = 2.48
797. Start_cwtoR_cw42: Start_cw => R_cw42
   modifiers: Esum_cw (lowers the rate), E_cw42
   rate = Start_cw * kstop_cw * E_cw42 / Esum_cw
   with kstop_cw = 2.48
798. Start_ccwtoR_ccw42: Start_ccw => R_ccw42
   modifiers: Esum_ccw (lowers the rate), E_ccw42
   rate = Start_ccw * kstop_cc * E_ccw42 / Esum_ccw
   with kstop_cc = 2.48
799. Start_cwtoR_cw43: Start_cw => R_cw43
   modifiers: Esum_cw (lowers the rate), E_cw43
   rate = Start_cw * kstop_cw * E_cw43 / Esum_cw
   with kstop_cw = 2.48
800. Start_ccwtoR_ccw43: Start_ccw => R_ccw43
   modifiers: Esum_ccw (lowers the rate), E_ccw43
   rate = Start_ccw * kstop_cc * E_ccw43 / Esum_ccw
   with kstop_cc = 2.48
801. Start_cwtoR_cw44: Start_cw => R_cw44
   modifiers: Esum_cw (lowers the rate), E_cw44
   rate = Start_cw * kstop_cw * E_cw44 / Esum_cw
   with kstop_cw = 2.48
802. Start_ccwtoR_ccw44: Start_ccw => R_ccw44
   modifiers: Esum_ccw (lowers the rate), E_ccw44
   rate = Start_ccw * kstop_cc * E_ccw44 / Esum_ccw
   with kstop_cc = 2.48
803. SR487toSR360: SRII487 => SRII360
   rate = SRII487 * Ibl * sigmaphi
   with Ibl = 0, sigmaphi = 1.47e-20
804. SR360toSR540: SRII360 => SRII540
   rate = SRII360 * kr360
   with kr360 = 0.577
805. SR540toSR487: SRII540 => SRII487
   rate = SRII540 * kr540
   with kr540 = 0.21

Rules and equations
- M0 = 1 - M1
- meanAct = SRII487 * (M0 * a487M0 + M1 * a487M1) + SRII360 * (M0 * a360M0 + M1 * a360M1) + SRII540 * (M0 * a540M0 + M1 * a540M1)
- CheYP_cw = min(max, 0, meanAct, ymax)
- CheYP_ccw = min(max, 0, meanAct, ymax)
- CheBP = min(max, 0, meanAct, bmax)
- Csum_cw = C_cw0 + C_cw1 * exp(1 * C_cw) + C_cw2 * exp(2 * C_cw) + C_cw3 * exp(3 * C_cw) + C_cw4 * exp(4 * C_cw) + C_cw5 * exp(5 * C_cw) + C_cw6 * exp(6 * C_cw) + C_cw7 * exp(7 * C_cw) + C_cw8 * exp(8 * C_cw) + C_cw9 * exp(9 * C_cw) + C_cw10 * exp(10 * C_cw) + C_cw11 * exp(11 * C_cw) + C_cw12 * exp(12 * C_cw) + C_cw13 * exp(13 * C_cw) + C_cw14 * exp(14 * C_cw) + C_cw15 * exp(15 * C_cw) + C_cw16 * exp(16 * C_cw) + C_cw17 * exp(17 * C_cw) + C_cw18 * exp(18 * C_cw) + C_cw19 * exp(19 * C_cw) + C_cw20 * exp(20 * C_cw) + C_cw21 * exp(21 * C_cw) + C_cw22 * exp(22 * C_cw) + C_cw23 * exp(23 * C_cw) + C_cw24 * exp(24 * C_cw) + C_cw25 * exp(25 * C_cw) + C_cw26 * exp(26 * C_cw) + C_cw27 * exp(27 * C_cw) + C_cw28 * exp(28 * C_cw) + C_cw29 * exp(29 * C_cw) + C_cw30 * exp(30 * C_cw) + C_cw31 * exp(31 * C_cw) + C_cw32 * exp(32 * C_cw) + C_cw33 * exp(33 * C_cw) + C_cw34 * exp(34 * C_cw) + C_cw35 * exp(35 * C_cw) + C_cw36 * exp(36 * C_cw) + C_cw37 * exp(37 * C_cw) + C_cw38 * exp(38 * C_cw) + C_cw39 * exp(39 * C_cw) + C_cw40 * exp(40 * C_cw) + C_cw41 * exp(41 * C_cw) + C_cw42 * exp(42 * C_cw) + C_cw43 * exp(43 * C_cw) + C_cw44 * exp(44 * C_cw)
- Esum_cw = E_cw0 + E_cw1 + E_cw2 + E_cw3 + E_cw4 + E_cw5 + E_cw6 + E_cw7 + E_cw8 + E_cw9 + E_cw10 + E_cw11 + E_cw12 + E_cw13 + E_cw14 + E_cw15 + E_cw16 + E_cw17 + E_cw18 + E_cw19 + E_cw20 + E_cw21 + E_cw22 + E_cw23 + E_cw24 + E_cw25 + E_cw26 + E_cw27 + E_cw28 + E_cw29 + E_cw30 + E_cw31 + E_cw32 + E_cw33 + E_cw34 + E_cw35 + E_cw36 + E_cw37 + E_cw38 + E_cw39 + E_cw40 + E_cw41 + E_cw42 + E_cw43 + E_cw44
- Csum_ccw = C_ccw0 + C_ccw1 * exp(1 * C_cc) + C_ccw2 * exp(2 * C_cc) + C_ccw3 * exp(3 * C_cc) + C_ccw4 * exp(4 * C_cc) + C_ccw5 * exp(5 * C_cc) + C_ccw6 * exp(6 * C_cc) + C_ccw7 * exp(7 * C_cc) + C_ccw8 * exp(8 * C_cc) + C_ccw9 * exp(9 * C_cc) + C_ccw10 * exp(10 * C_cc) + C_ccw11 * exp(11 * C_cc) + C_ccw12 * exp(12 * C_cc) + C_ccw13 * exp(13 * C_cc) + C_ccw14 * exp(14 * C_cc) + C_ccw15 * exp(15 * C_cc) + C_ccw16 * exp(16 * C_cc) + C_ccw17 * exp(17 * C_cc) + C_ccw18 * exp(18 * C_cc) + C_ccw19 * exp(19 * C_cc) + C_ccw20 * exp(20 * C_cc) + C_ccw21 * exp(21 * C_cc) + C_ccw22 * exp(22 * C_cc) + C_ccw23 * exp(23 * C_cc) + C_ccw24 * exp(24 * C_cc) + C_ccw25 * exp(25 * C_cc) + C_ccw26 * exp(26 * C_cc) + C_ccw27 * exp(27 * C_cc) + C_ccw28 * exp(28 * C_cc) + C_ccw29 * exp(29 * C_cc) + C_ccw30 * exp(30 * C_cc) + C_ccw31 * exp(31 * C_cc) + C_ccw32 * exp(32 * C_cc) + C_ccw33 * exp(33 * C_cc) + C_ccw34 * exp(34 * C_cc) + C_ccw35 * exp(35 * C_cc) + C_ccw36 * exp(36 * C_cc) + C_ccw37 * exp(37 * C_cc) + C_ccw38 * exp(38 * C_cc) + C_ccw39 * exp(39 * C_cc) + C_ccw40 * exp(40 * C_cc) + C_ccw41 * exp(41 * C_cc) + C_ccw42 * exp(42 * C_cc) + C_ccw43 * exp(43 * C_cc) + C_ccw44 * exp(44 * C_cc)
- Esum_ccw = E_ccw0 + E_ccw1 + E_ccw2 + E_ccw3 + E_ccw4 + E_ccw5 + E_ccw6 + E_ccw7 + E_ccw8 + E_ccw9 + E_ccw10 + E_ccw11 + E_ccw12 + E_ccw13 + E_ccw14 + E_ccw15 + E_ccw16 + E_ccw17 + E_ccw18 + E_ccw19 + E_ccw20 + E_ccw21 + E_ccw22 + E_ccw23 + E_ccw24 + E_ccw25 + E_ccw26 + E_ccw27 + E_ccw28 + E_ccw29 + E_ccw30 + E_ccw31 + E_ccw32 + E_ccw33 + E_ccw34 + E_ccw35 + E_ccw36 + E_ccw37 + E_ccw38 + E_ccw39 + E_ccw40 + E_ccw41 + E_ccw42 + E_ccw43 + E_ccw44
- d(M1)/dt = kmeth - kdemeth * CheBP

Parameters
Ior = 0; Ibl = 0; Iuv = 0; kassR_cw = 0.5341; kdissR_cw = 0.9314; k10_cw = 810000; R_cw = 0.6; kassC_cw = 0.1177; kdissC_cw = 0.03338; k20_cw = 2.07e-09; C_cw = 0.6; ks_cw = 7
kstop_cw = 2.48; kassR_cc = 0.5341; kdissR_cc = 0.9314; k10_cc = 810000; R_cc = 0.6; kassC_cc = 0.1177; kdissC_cc = 0.03338; k20_cc = 2.07e-09; C_cc = 0.6; ks_cc = 7; kstop_cc = 2.48; kmeth = 0.0212
kdemeth = 0.0212; sigmaphi = 1.47e-20; kr373 = 0.924; kr510 = 8.66; a587M0 = 0; a587M1 = 30; a373M0 = -2.04; a373M1 = 1.1; a510M0 = 1; a510M1 = 518; kr360 = 0.577; kr540 = 0.21
a487M0 = -0.6; a487M1 = 1.1; a360M0 = 0; a360M1 = 250; a540M0 = 0; a540M1 = 250; ymax = 30; bmax = 3; tau1 = 0.02; taudelay = 2